EC 2.5.1.47, cysteine synthase (SABIO-RK enzyme)
Other names: O3-acetyl-L-serine:hydrogen-sulfide 2-amino-2-carboxyethyltransferase; O-acetyl-L-serine sulfhydrylase; O-acetyl-L-serine sulfohydrolase; O-acetylserine (thiol)-lyase; O-acetylserine (thiol)-lyase A; O-acetylserine sulfhydrylase; O3-acetyl-L-serine acetate-lyase (adding hydrogen-sulfide); acetylserine sulfhydrylase; cysteine synthetase; S-sulfocysteine synthase; 3-O-acetyl-L-serine:hydrogen-sulfide 2-amino-2-carboxyethyltransferase
Class: Transferases > Transferring alkyl or aryl groups, other than methyl groups > Transferring alkyl or aryl groups, other than methyl groups

Reactions measured:
- Hydrogen sulfide + O-Acetyl-L-serine <-> L-Cysteine + Acetate
- O-Acetyl-L-serine + Thiosulfate <-> Acetate + S-Sulfo-L-cysteine
- O-Acetyl-L-serine + Selenide <-> Acetate + Selenocysteine
- H+ + Reduced thioredoxin + O-Acetyl-L-serine + Thiosulfate <-> L-Cysteine + Acetate + Oxidized thioredoxin + Sulfite
- Hydrogen sulfide + O-Phospho-L-serine <-> Phosphate + L-Cysteine
- O-Acetyl-L-serine + Sulfide <-> L-Cysteine + Acetate
- 3-Chloro-L-alanine + 5-Mercapto-2-nitrobenzoate <-> HCl + S-(3-Carboxy-4-nitrophenyl)-L-cysteine
- O-Acetyl-L-serine + 5-Mercapto-2-nitrobenzoate <-> Acetate + S-(3-Carboxy-4-nitrophenyl)-L-cysteine
- Hydrogen sulfide + 3-Chloro-L-alanine <-> L-Cysteine + HCl
- O-Acetyl-L-serine + Cyanide <-> Acetate + 3-Cyano-L-alanine
- Hydrogen sulfide + S-Sulfo-L-cysteine <-> L-Cysteine + Thiosulfate
- Cyanide + S-Sulfo-L-cysteine <-> 3-Cyano-L-alanine + Thiosulfate
- L-Cysteine + Cyanide <-> Hydrogen sulfide + 3-Cyano-L-alanine